Regulon: Fur regulon
Species: Geobacter metallireducens GS-15
Database: RegPrecise 3
Biological process: Iron homeostasis
Effector: Iron ion, (Fe2+)
Regulator family: FUR
Regulator locus tag: Gmet_2445
Regulog: Fur - Desulfuromonadales
Regulator type: Transcription factor
Regulation mode: repressor (activator)
Size: 7 genes in 4 operons
Method: comparative genomics reconstruction; positions are relative to the first gene's start codon

Regulated operons:
- fur. Site: TTGAAAATCACTTTCAG at -29 (score 5.7). Genes: fur (Gmet_2445): Ferric uptake regulation protein FUR.
- feoB1-Gura_3000-ideR. Site: TTGAAAGTGAATATCAA at -47 (score 5.5). Genes: feoB1 (Gmet_2444): Ferrous iron transport protein B; Gura_3000 (Gmet_2443): hypothetical protein; ideR (Gmet_2442): iron (metal) dependent repressor, DtxR family.
- Gmet_2833-PF10087. Site: ATGAAATGGAATTTCAA at -38 (score 5.4). Genes: Gmet_2833: hypothetical protein; PF10087 (Gmet_2832): hypothetical protein.
- psp. Sites: TTGAAAAAGACTTTCAT at -199 (score 5.4); ATGAATATGAATTTCAA at -100 (score 5.4). Genes: psp (Gmet_2944): Iron-regulated porin, similar to phosphate-selective porin.
